Androgen and Estrogen Metabolism
Source: PathBank, through Pathway Commons. Organism: Homo sapiens.
These relations were computed from reaction records, so a cited paper may support only one of the underlying steps.

Relations between its molecules:
- AKR1D1 catalyses a step that precedes the step catalysed by HSD17B3.
- CYP17A1 catalyses a step that precedes the step catalysed by HSD3B1 [PMID 1944309, 2243100, 2770297, 9536209, 9931027, 10406467 and 15 more]; SRD5A1 [PMID 7578007, 10049998, 12915666, 14643063].
- CYP19A1 catalyses a step that precedes the step catalysed by HSD17B1 [PMID 2171939, 4370479, 8076586, 9435150, 12568797, 12697717 and 9 more]; SULT1E1 [PMID 4370479, 9435150, 11301044, 16024248, 16030167, 16054388 and 7 more].
- HSD17B1 catalyses a step that precedes the step catalysed by SULT1E1 [PMID 8185618, 11301044, 11535246, 12943747, 16054388, 18161906 and 3 more].
- HSD17B3 catalyses a step that precedes the step catalysed by AKR1D1 [PMID 17071532, 17158782, 25500266]; CYP19A1 [PMID 2171939, 2197970, 4370479, 8075637, 8076586, 8547185 and 8 more].
- HSD3B1 catalyses a step that precedes the step catalysed by CYP17A1 [PMID 1714904, 1944309, 2243100, 2770297, 2843762, 8550762 and 8 more]; SRD5A1 [PMID 1401999, 1673569, 1920284, 2066113, 2082186, 2139411 and 10 more].
- SRD5A1 catalyses a step that precedes the step catalysed by CYP19A1, UGT2B17.
- STS catalyses a step that precedes the step catalysed by HSD3B1 [PMID 1606923, 2770297, 10049998, 10487690, 11134149, 11886493 and 4 more].
- Each of hydron, NAD(+), NADH is consumed under control of HSD17B3.
- dioxygen is consumed under control of CYP19A1.
- 17beta-hydroxy-5alpha-androstan-3-one is consumed under control of SRD5A1.
- androst-4-ene-3,17-dione is consumed under control of CYP19A1 [PMID 2171939, 4370479, 8076586, 8265607, 8530621, 9211678 and 10 more]; HSD17B3 [PMID 2197970, 8075637, 8547185, 9536209, 12429500, 17071532 and 2 more].
- 17beta-estradiol is consumed under control of HSD17B1 [PMID 12697717, 12943747, 16054388, 19027824]; UGT2B11.
- dehydroepiandrosterone sulfate is consumed under control of STS [PMID 16054388].
- UDP-alpha-D-glucuronic acid is consumed under control of UGT2B11.
- 17alpha-hydroxyprogesterone is consumed under control of CYP17A1 [PMID 1714904, 2843762, 7578007, 8550762, 9326943, 9435441 and 12 more].
- estrone is consumed under control of HSD17B1 [PMID 12943747, 16054388, 18855374, 21232530]; SULT1E1 [PMID 7678732, 7779757, 8185618, 11535246].
- testosterone is consumed under control of AKR1D1 [PMID 21185810, 25500266]; CYP19A1 [PMID 2171939, 4370479, 8076586, 11751016, 16030167, 16054388 and 1 more]; HSD17B3; SRD5A1 [PMID 1944596, 2339109, 9208814, 9536209, 17986282]; UGT2B17 [PMID 8798464].
- 3'-phospho-5'-adenylyl sulfate is consumed under control of SULT1E1, SULT2B1.
- Each of 19-hydroxyandrost-4-ene-3,17-dione, 19-hydroxytestosterone, 3,17-dioxoandrost-4-en-19-al is consumed under control of CYP19A1 [PMID 4370479].
- dehydroepiandrosterone is consumed under control of HSD3B1 [PMID 2243100, 2770297, 9536209, 15261307, 16054388]; SULT2B1 [PMID 2268288, 8185618, 9799594, 11457664, 16855051].
- 17alpha-hydroxypregnenolone is consumed under control of CYP17A1 [PMID 7578007, 7893148, 9536209, 9931027, 10049998, 10406467 and 8 more]; HSD3B1 [PMID 1944309, 2243100, 2770297, 12205101, 12832414].
- 5b-Dihydrotestosterone is consumed under control of AKR1D1.
- Each of hydron, NADH is used to produce NAD(+), testosterone.
- dioxygen is used to produce 3,17-dioxoandrost-4-en-19-al, estrone, formic acid, water.
- NAD(+) is used to produce NADH, androst-4-ene-3,17-dione, hydron.
- Each of 17beta-hydroxy-5alpha-androstan-3-one, 5b-Dihydrotestosterone, 19-hydroxytestosterone is used to produce testosterone.
- androst-4-ene-3,17-dione is used to produce 19-hydroxyandrost-4-ene-3,17-dione, NAD(+); testosterone [PMID 2197970, 8075637, 8099587, 8547185, 9536209, 10049998 and 1 more].
- 17beta-estradiol is used to produce estrone [PMID 8099587, 9783542, 12697717, 12943747, 17067289, 19027824 and 3 more]; UDP; 17beta-estradiol 3-glucosiduronic acid [PMID 9295054, 15117964].
- dehydroepiandrosterone sulfate is used to produce dehydroepiandrosterone, sulfate.
- UDP-alpha-D-glucuronic acid is used to produce 17beta-estradiol 3-glucosiduronic acid, UDP.
- 17alpha-hydroxyprogesterone is used to produce androst-4-ene-3,17-dione [PMID 7578007, 10049998, 10406467, 12915666].
- estrone is used to produce 17beta-estradiol [PMID 8099587, 12732193, 12943747, 19027824]; estrone 3-sulfate [PMID 7678732, 7779757, 8185618]; adenosine 3',5'-bismonophosphate.
- testosterone is used to produce 19-hydroxytestosterone, 5b-Dihydrotestosterone, NADH, formic acid, hydron; 17beta-hydroxy-5alpha-androstan-3-one [PMID 1944596, 2339109, 9208814, 9536209, 17986282]; androst-4-ene-3,17-dione [PMID 10049998]; 17beta-estradiol [PMID 2171939, 2208160, 8076586]; testosterone 17-glucosiduronic acid [PMID 9295054, 11300766, 15117964].
- 3'-phospho-5'-adenylyl sulfate is used to produce adenosine 3',5'-bismonophosphate, dehydroepiandrosterone sulfate, estrone 3-sulfate.
- 19-hydroxyandrost-4-ene-3,17-dione is used to produce 3,17-dioxoandrost-4-en-19-al, water.
- dehydroepiandrosterone is used to produce androst-4-ene-3,17-dione [PMID 2243100, 9536209, 12832414]; adenosine 3',5'-bismonophosphate, dehydroepiandrosterone sulfate.
- 17alpha-hydroxypregnenolone is used to produce 17alpha-hydroxyprogesterone [PMID 12205101]; dehydroepiandrosterone [PMID 7578007, 7893148, 9536209, 9931027, 10049998, 10406467 and 1 more].
- 3,17-dioxoandrost-4-en-19-al is used to produce estrone, formic acid, water.
- AKR1D1 controls production of 5b-Dihydrotestosterone, testosterone.
- CYP17A1 controls production of androst-4-ene-3,17-dione [PMID 7578007, 10049998, 10406467, 12915666, 14522586, 15555913 and 6 more]; dehydroepiandrosterone [PMID 7578007, 7893148, 9536209, 9931027, 10049998, 10406467 and 8 more].
- CYP19A1 controls production of formic acid, water; 17beta-estradiol [PMID 2171939, 4370479, 8076586, 9435150, 16024248, 16030167 and 6 more]; estrone [PMID 2171939, 4370479, 8076586, 12568797, 16030167, 16054388]; testosterone [PMID 16949385]; 19-hydroxyandrost-4-ene-3,17-dione, 19-hydroxytestosterone, 3,17-dioxoandrost-4-en-19-al [PMID 4370479].
- HSD17B1 controls production of 17beta-estradiol [PMID 12943747, 16054388, 18855374]; estrone [PMID 12697717, 12943747, 16054388, 19027824].
- HSD17B3 controls production of NAD(+), NADH, androst-4-ene-3,17-dione, hydron; testosterone [PMID 2197970, 8075637, 8547185, 9536209, 12429500, 17071532 and 2 more].
- HSD3B1 controls production of androst-4-ene-3,17-dione [PMID 2243100, 2770297, 9536209, 16054388]; 17alpha-hydroxyprogesterone [PMID 2243100, 12205101].
- SRD5A1 controls production of 17beta-hydroxy-5alpha-androstan-3-one [PMID 1944596, 2339109, 9208814, 9536209, 17986282]; testosterone.
- STS controls production of sulfate [PMID 1539590, 1606923, 2668275, 2765556, 2953589, 2969800 and 9 more]; dehydroepiandrosterone [PMID 2668275, 6957717, 16054388].
- SULT1E1 controls production of estrone 3-sulfate [PMID 7678732, 7779757, 8185618]; adenosine 3',5'-bismonophosphate.
- SULT2B1 controls production of adenosine 3',5'-bismonophosphate, dehydroepiandrosterone sulfate.
- UGT2B11 controls production of UDP [PMID 8687483, 16258079]; 17beta-estradiol 3-glucosiduronic acid.
- UGT2B17 controls production of testosterone 17-glucosiduronic acid.
- hydron reacts with NADH, androst-4-ene-3,17-dione.
- dioxygen reacts with 19-hydroxyandrost-4-ene-3,17-dione, 3,17-dioxoandrost-4-en-19-al.
- NAD(+) reacts with testosterone.
- androst-4-ene-3,17-dione reacts with NADH.
- 17beta-estradiol reacts with UDP-alpha-D-glucuronic acid.
- estrone reacts with 3'-phospho-5'-adenylyl sulfate.
- 3'-phospho-5'-adenylyl sulfate reacts with dehydroepiandrosterone.

Genes (12): AKR1D1, CYP17A1, CYP19A1, HSD17B1, HSD17B3, HSD3B1, SRD5A1, STS, SULT1E1, SULT2B1, UGT2B11, UGT2B17
Small molecules (27): 17alpha-hydroxypregnenolone; 17alpha-hydroxyprogesterone; 17beta-estradiol; 17beta-estradiol 3-glucosiduronic acid; 17beta-hydroxy-5alpha-androstan-3-one; 19-hydroxyandrost-4-ene-3,17-dione; 19-hydroxytestosterone; 3'-phospho-5'-adenylyl sulfate; 3,17-dioxoandrost-4-en-19-al; 5b-Dihydrotestosterone; NAD(+); NADH; UDP; UDP-alpha-D-glucuronic acid; adenosine 3',5'-bismonophosphate; androst-4-ene-3,17-dione; dehydroepiandrosterone; dehydroepiandrosterone sulfate; dioxygen; estrone; estrone 3-sulfate; formic acid; hydron; sulfate; testosterone; testosterone 17-glucosiduronic acid; water